EC 3.4.21.79: granzyme B (BRENDA) (part 2 of 5)
Reaction: preferential cleavage: -Asp-/- >> -Asn-/- > -Met-/-, -Ser-/-

Fellows, E.; Gil-Parrado, S.; Jenne, D.E.; Kurschus, F.C. Natural killer cell-derived human granzyme H induces an alternative, caspase-independent cell-death program (2007), Blood, 110, 544-552.
Organisms: Homo sapiens
Substrates and products: acetyl-DEVD-7-amido-4-methylcoumarin + H2O -> ? (efficient cleavage by GzmB after K562 cells are exposed to sublytic perforin or streptolysin O. GzmH shows only baseline readings); acetyl-VDVADAFC + H2O -> acetyl-VDVAD + Ala-Phe-Lys (GzmH); ATSY-7-amido-4-methylcoumarin + H2O -> ATSY + 7-amino-4-methylcoumarin (GzmH); caspases 2, 3 and 7 (C285A mutants) and purified BID are not directly cleaved by GzmH. No activity of GzmH toward Ac-LEHD-7-amino-4-methylcouramin; PTSY-7-amido-4-methylcoumarin + H2O -> PTSY + 7-amino-4-methylcoumarin (GzmH); succinyl-Phe-Leu-Phe-SBzl + H2O -> ? (GzmH)
Inhibitors (-): zVAD-fmk completely inhibits GzmB induced executioner caspase activity
Source tissue: neither monocytes nor activated CD8+ CTLs show any GzmH expression; natural killer cell (only the YT cell line, which is a poor killer expresses low levels of GzmH)
Variants: S195A (GzmH mutant, catalytically inactive)
Cloning: recombinant, nonglycosylated GzmH and GzmH mutant expressed in Escherichia coli
Application: medicine (GzmH induces cell death, it is nearly as potent as GzmB. Exhibits an alternative cell death pathway in innate immunity. In contrast to GzmB, GzmH achieves cell death by acting on mitochondrial and nuclear targets but not through the activation of hallmark apoptotic substrates)
Names used: Granzyme H; GzmB; GzmH

Chamberlain, C.M.; Granville, D.J. The role of Granzyme B in atheromatous diseases (2007), Can. J. Physiol. Pharmacol., 85, 89-95.
Organisms: Homo sapiens, Mus musculus
Substrates and products: aggrecan proteoglycan + H2O -> ? [Homo sapiens]; autoantigen + H2O -> ? [Homo sapiens]; BID + H2O -> truncated BID + ? [Homo sapiens]; Fibronectin + H2O -> ? [Homo sapiens]; lamin + H2O -> ? [Homo sapiens]; Vitronectin + H2O -> ? [Homo sapiens]
Activators (+): cathepsin C (proteolytically activates in cytotoxic granules) [Homo sapiens]
Inhibitors (-): (S)-3-((2S,5S)-5-((2S,3S)-2-acetamido-3-methylpentanamido)-4-oxo-1,2,4,5,6,7-hexahydroazepino[3,2,1-hi]indole-2-carboxamido)-4-oxobutanoic acid [Homo sapiens]
Source tissue: blood (basophil) [Homo sapiens]; keratinocyte [Homo sapiens]; leukocyte [Homo sapiens]; macrophage [Homo sapiens]; increased protein levels in all regions of vessels with advanced atherosclerosis, i.e., superficial intima, deep intima, and the media. In the intima granzyme B is present within lipid-rich regions in which it localizes to TUNEL-positive foam cells of atherosclerotic plaques. In allograft vasculopathy increase of protein levels only in the deep intima [Homo sapiens]; Treg cell [Mus musculus]; placenta (perforin-independent expression) [Homo sapiens]; smooth muscle cell (perforin-independent expression) [Homo sapiens]; testis (perforin-independent expression) [Homo sapiens]
Variants: granzyme B-deficient mice possess a normal phenotype, with the exception of reduced CTL-mediated target cell apoptosis, antiviral responses, and tumor cell clearance. Treg cells from granzyme B-deficient mice can not suppress immune responses as effectively as Treg cells from wild-type mice. Granzyme B-deficient recipient mice exhibit reduced allograft vasculopathy and increased susceptibility to allgergen-induced asthma. Hearts from 129J donor mice transplanted into granzyme B-KO mice exhibit significantly smaller lesions and luminal narrowing compared with wild-type recipients [Mus musculus]
Application: medicine (granzyme B may play a key role in ateromatous diseases. Role in cardiac allograft vasculopathy and atherosclerosis) [Mus musculus, Homo sapiens]
Names used: cytotoxic T-lymphocyte-associated gene transcript-1 [Mus musculus]

Pardo, J.; Wallich, R.; Ebnet, K.; Iden, S.; Zentgraf, H.; Martin, P.; Ekiciler, A.; Prins, A.; Muellbacher, A.; Huber, M.; Simon, M.M. Granzyme B is expressed in mouse mast cells in vivo and in vitro and causes delayed cell death independent of perforin (2007), Cell Death Differ., 14, 1768-1779.
Organisms: Mus musculus
Substrates and products: acetyl-Ile-Glu-Pro-Asp-p-nitroanilide + H2O -> ?
Activators (+): secreted after Fcepsilon-receptor-mediated activation in cytoplasmic granules of bone marrow-derived mast cells
Localisation: cytoplasm (is associated with cytoplasmic granules of bone marrow-derived mast cells)
Source tissue: mast cell (skin-, but not lung-associated primary mast cells as well as in vitro-differentiated bone marrow-derived mast cells express GzmB); skin
Variants: gzmB-deficient mice do not cause cell death in susceptible adherent target cells
Molecular weight: 30000 Da (Western blot analysis)
Application: medicine (activated mast cells contribute, via secreted gzmB, to cell death, increased vascular permeability, leukocyte extravasation and subsequent inflammatory processes in affected tissues. GzmB-induced detachment of adherent mouse embryonic fibroblasts leads to anoikis. GzmB induces a disorganization of endothelial cell-cell contacts)
Names used: GzmB

Pardo, J.; Wallich, R.; Martin, P.; Urban, C.; Rongvaux, A.; Flavell, R.A.; Muellbacher, A.; Borner, C.; Simon, M.M. Granzyme B-induced cell death exerted by ex vivo CTL: discriminating requirements for cell death and some of its signs (2008), Cell Death Differ., 15, 567-579.
Organisms: Mus musculus
Protein: B6 background
Substrates and products: BID + H2O -> truncated BID + ?; pro-caspase-3 + H2O -> caspase-3 + ?; pro-caspase-7 + H2O -> caspase-7 + ?
Source tissue: cytotoxic T-lymphocyte cell line (expresses gzmB. Positive gzmB cytotoxic T-lymphocyte cells abrogate target cell proliferation by inducing cell death, independent of caspases and mitochondrial signaling. Positive gzmB cytotoxic T-lymphocyte cells independently induce pro-apoptotic processes either via caspase-3/-7, leading to plasma membrane perturbance and ROS production or via Bid/Bak/Bax, resulting in cytochrome c release, whereby both pathways elicit loss of mitochondrial membrane potential)
Variants: gzmB-/-CTL cells, no cleavage of Bid
Application: medicine (pleiotropic pro-apoptotic function of gzmB presumably to counteract evasion strategies of pathogens and to control tumors)
Names used: GzmB

Nowacki, T.M.; Kuerten, S.; Zhang, W.; Shive, C.L.; Kreher, C.R.; Boehm, B.O.; Lehmann, P.V.; Tary-Lehmann, M. Granzyme B production distinguishes recently activated CD8(+) memory cells from resting memory cells (2007), Cell. Immunol., 247, 36-48.
Organisms: Homo sapiens
Activators (+): GzB is not induced in purified CD8+ cells by CEF peptides ex vivo. Low frequencies of GzB producing CD8+ cells after mitogen stimulation. IFN-gamma positive, GzB negative CD8+ memory cells convert into GzB producing cells within 2 days after antigen stimulation. Induction of GzB producing CD8+ cells after Vaccinia virus booster immunization. HIV peptides induce GzB production in HIV-infected individuals directly ex vivo
Source tissue: CD8+ T cell; peripheral blood mononuclear cell
Application: medicine (ELISPOT measurements of granzyme B permit the identification of actively ongoing CD8+ cell responses. Importance for immune diagnostic of infections, transplantation, allergies, autoimmune diseases, tumors and vaccine development)
Names used: GzB

Andrade, F.; Fellows, E.; Jenne, D.E.; Rosen, A.; Young, C.S. Granzyme H destroys the function of critical adenoviral proteins required for viral DNA replication and granzyme B inhibition (2007), EMBO J., 26, 2148-2157.
Organisms: Homo sapiens
Substrates and products: adenovirus 100K assembly protein + H2O -> ? (gzmB and gzmH); adenovirus DNA-binding protein + H2O -> ? (gzmB and gzmH. Direct cleavage of DNA-binding protein by gzmH is a critical component of the cytotoxic antiviral response against adenovirus, which slows down DNA viral replication. Cleaved by gzmH at multiple sites, most efficient cleavage at Met118, when this site is mutated, gzmH instead cleaves at Phe121); caspase-3 + H2O -> procaspase-3 + ? (gzmB)
Inhibitors (-): (S)-3-((2S,5S)-5-((2S,3S)-2-acetamido-3-methylpentanamido)-4-oxo-1,2,4,5,6,7-hexahydroazepino[3,2,1-hi]indole-2-carboxamido)-4-oxobutanoic acid (GzmB inhibitor); adenovirus 100K assembly protein (inhibits gzmB, gzmH relieves gzmB inhibition)
Source tissue: LAK cells, gzmB and gzmH present
Purification: gzmB and gzmH
Application: medicine (granzymes can mediate antiviral activity through direct cleavage of viral substrates. Different granzymes have synergistic functions to outflank viral defenses that block host antiviral activities)
Names used: Granzyme H; GzmB; GzmH

Cao, X.; Cai, S.F.; Fehniger, T.A.; Song, J.; Collins, L.I.; Piwnica-Worms, D.R.; Ley, T.J. Granzyme B and perforin are important for regulatory T cell-mediated suppression of tumor clearance (2007), Immunity, 27, 635-646.
Organisms: Mus musculus, Mus musculus 129/SvJ
Protein: 129/SvJ mice [Mus musculus, Mus musculus 129/SvJ]
Activators (+): granzyme B expression in Treg cells is activated by syngeneic tumor cell line [Mus musculus]
Source tissue: granzyme B is not expressed in naive Treg cells but is highly expressed in 5%-30% of CD4(+)Foxp3(+) Treg cells in the tumor environment [Mus musculus]
Variants: granzyme A/B-deficient mice exhibit significantly reduced survival compared to wild-type mice. Granzyme B-deficient mice clear both allogeneic and syngeneic tumor cell lines more efficiently than do wild-type mice. NK and CD8+ T cell death in tumor ascites of granzyme B-deficient mice is reduced after Treg cell depletion [Mus musculus]
Application: medicine (Treg cells derived from the tumor environment can induce NK and CD8(+) T cell death in a granzyme B- and perforin-dependent fashion. Granzyme B and perforin are relevant for Treg cell-mediated suppression of tumor clearance in vivo) [Mus musculus]

Bredemeyer, A.J.; Carrigan, P.E.; Fehniger, T.A.; Smith, D.F.; Ley, T.J. Hop cleavage and function in granzyme B-induced apoptosis (2006), J. Biol. Chem., 281, 37130-37141.
Organisms: Homo sapiens, Mus musculus
Substrates and products: alpha-tubulin -> ? [Mus musculus]; Hsp70/Hsp90-organizing protein + H2O -> ? [Homo sapiens]; Hsp70/Hsp90-organizing protein + H2O -> ? (directly cleaved at Asp186 in vitro and in cells undergoing GzmB-induced death. Processing by GzmB is caspase-independent. Cleavage by GzmB destroys known functions of Hsp70/Hsp90-organizing protein in Hsp binding and hormone receptor assembly) [Mus musculus]; BID is not cleaved [Mus musculus]; pro-caspase-3 + H2O -> caspase-3 + ? [Mus musculus]
Source tissue: YAC-1 cell [Mus musculus]; natural killer cell [Mus musculus]
Variants: target cells with reduced levels of Hsp70/Hsp90-organizing protein are no more susceptible than control target cells to GzmB-/-/deltaPGK-neo and GzmB-/-/+PGK-neo natural killer effectors. GzmA-/- x GzmB-/-/deltaPGK-neo and GzmA-/- x GzmB-/-/+PGK-neo doubly deficient natural killer effectors, likewise, show no differences in susceptibility between control and Hsp70/Hsp90-organizing protein knockdown target cells [Mus musculus]
Application: medicine (Hsp70/Hsp90-organizing protein per se does not set the threshold for susceptibility to GzmB-induced apoptosis) [Mus musculus]
Names used: GzmB [Mus musculus, Homo sapiens]

Hostetter, D.R.; Loeb, C.R.; Chu, F.; Craik, C.S. Hip is a pro-survival substrate of granzyme B (2007), J. Biol. Chem., 282, 27865-27874.
Organisms: Homo sapiens
Substrates and products: Bcl-2-associated athano gene-1 + H2O -> ? (GrB proteolysis is independent of caspase activity); Hsc70/Hsp70-interacting protein + H2O -> ? (Hsc70/Hsp70-interacting protein is cleaved at both GrB cleavage sites (at sequences IEPD92-TD and INPD180-SA) during NK-mediated cell death in a caspase-independent manner. Hsc70/Hsp70-interacting protein is a substrate unique to GrB); Hsp70/Hsp90-organizing protein + H2O -> ?; Hsp90 + H2O -> ? (is proteolyzed at multiple sites by GrB. Cleavage at sequences IDED693-EV and INPD631-PI in Hsp90beta. Cleavage at sequences IDED701-DP, INPD639-HS and VRTD175-TG in Hsp90alpha); Hsp27 is resistant to GrB proteolysis; poly(ADP-ribose) polymerase + H2O -> ?
Application: medicine (GrB proteolysis of Hsc70/Hsp70-interacting protein is important to the efficiency of death induction)
Names used: GrB

Meslin, F.; Thiery, J.; Richon, C.; Jalil, A.; Chouaib, S. Granzyme B-induced cell death involves induction of p53 tumor suppressor gene and its activation in tumor target cells (2007), J. Biol. Chem., 282, 32991-32999.
Organisms: Homo sapiens
Substrates and products: BID + H2O -> truncated BID + ?; p35 + H2O -> ? (GrB-induces phosphorylation of p53); pro-caspase-3 + H2O -> ?
Inhibitors (-): treatment of T1 cells with pifithrin-alpha results in inhibition of p53 phosphorylation and in a significant decrease in GrB-induced apoptotic T1 cell death. siRNA targeting p53 induces inhibition of streptolysin-O/GrB-mediated apoptotic T1 cell death
Application: medicine (A streptolysin-O/GrB combination results in the induction of p53 accumulation and transcriptional activity associated with strong induction of apoptotic cell death in T1 cells)
Names used: GrB

Casciola-Rosen, L.; Garcia-Calvo, M.; Bull, H.G.; Becker, J.W.; Hines, T.; Thornberry, N.A.; Rosen, A. Mouse and human granzyme B have distinct tetrapeptide specificities and abilities to recruit the bid pathway (2007), J. Biol. Chem., 282, 4545-4552.
Organisms: Homo sapiens, Mus musculus
Natural substrates and products: BID + H2O -> truncated BID + ? (efficiently cleaves both human or mouse BID) [Homo sapiens]; both human or mouse BID are highly resistant to cleavage by mouse GrB [Mus musculus]
Substrates and products: acetyl-IETD-7-amido-4-methylcoumarin + H2O -> acetyl-IETD + 7-amino-4-methylcoumarin [Mus musculus, Homo sapiens]; both human or mouse BID are highly resistant to cleavage by mouse GrB. It is unable to cleave BID in cell lysates in which caspases are inactivated but induces BID cleavage, albeit inefficiently, in lysates supporting caspase activity. BID pathway is not a prominent primary mediator of the effects of mouse GrB [Mus musculus]; pro-caspase-3 + H2O -> caspase-3 + ? (cleaves human pro-caspase-3 but only generates a 21-kDa fragment, no autocatalytic removal of the caspase-3 prodomain. Efficiently cleaves and activates mouse procaspase-3, producing predominantly the 17-kDa fragment) [Mus musculus]; pro-caspase-3 + H2O -> caspase-3 + ? (cleaves human pro-caspase-3 generating a 21-kDa and a 17-kDa fragment (autocatalytic removal of the caspase-3 prodomain)) [Homo sapiens]
Inhibitors (-): (S)-3-((2S,5S)-5-((2S,3S)-2-acetamido-3-methylpentanamido)-4-oxo-1,2,4,5,6,7-hexahydroazepino[3,2,1-hi]indole-2-carboxamido)-4-oxobutanoic acid (peptide-mimetic analog of IEPD-aldehyde) [Homo sapiens, Mus musculus]
Ki: 0.000008 mM for (S)-3-((2S,5S)-5-((2S,3S)-2-acetamido-3-methylpentanamido)-4-oxo-1,2,4,5,6,7-hexahydroazepino[3,2,1-hi]indole-2-carboxamido)-4-oxobutanoic acid [Homo sapiens]; 0.000025 mM for (S)-3-((2S,5S)-5-((2S,3S)-2-acetamido-3-methylpentanamido)-4-oxo-1,2,4,5,6,7-hexahydroazepino[3,2,1-hi]indole-2-carboxamido)-4-oxobutanoic acid [Mus musculus]
Cloning: expression of recombinant GrB using a baculovirus expression system [Homo sapiens]
Purification: expressed in Pichia pastoris [Mus musculus]; to homogeneity [Homo sapiens]
Application: analysis (caution in the design and interpretation of experiments using GrBs from different species due to distinct tetrapeptide specificities and abilities to recruit the BID pathway) [Mus musculus, Homo sapiens]
Names used: GrB [Mus musculus, Homo sapiens]

Cullen, S.P.; Adrain, C.; Luethi, A.U.; Duriez, P.J.; Martin, S.J. Human and murine granzyme B exhibit divergent substrate preferences (2007), J. Cell Biol., 176, 435-444.
Organisms: Homo sapiens, Mus musculus
Substrates and products: acetyl-IETD-7-amido-4-methylcoumarin + H2O -> acetyl-IETD + 7-amino-4-methylcoumarin [Mus musculus, Homo sapiens]; BID + H2O -> truncated BID + ? (both human and mouse BID are cleaved efficiently) [Homo sapiens]; caspase-8 + H2O -> ? (cleaves human caspase-8 but fails to cleave the mouse counterpart of caspase-8. Mouse caspase-8 is processed only upon addition of cytochrome c and dATP to J774 extracts to activate the apoptosome pathway to caspase activation) [Homo sapiens]; ICAD + H2O -> ? (cleaves human ICAD but fails to cleave the mouse counterpart) [Homo sapiens]; BID is a poor substrate for mouse GzmB. Fails to cleave caspase-8 and ICAD from either human or murine origin. Cleaves nucleophosmin of human origin very inefficiently, does not cleave nucleophosmin within J774 cell free extracts [Mus musculus]; nucleophosmin + H2O -> ? (efficiently cleaves nucleophosmin of human origin, does not cleave nucleophosmin within J774 cell free extracts) [Homo sapiens]; pro-caspase-3 + H2O -> ? (activates caspase-3, whether of human or murine origin, with a similar efficiency) [Mus musculus, Homo sapiens]; pro-caspase-7 + H2O -> ? (activates caspase-7, whether of human or murine origin, with a similar efficiency) [Mus musculus, Homo sapiens]
Inhibitors (-): inhibition of caspases does not clonogenically rescue cells from human GzmB [Homo sapiens]; inhibition of caspases may clonogenically rescue cells from mouse GzmB [Mus musculus]
Cloning: expressed in Pichia pastoris [Homo sapiens]; into vector pPIC6alpha and expressed in Pichia pastoris X-33 cells [Mus musculus]
Purification: by nickel affinity chromatography [Mus musculus, Homo sapiens]
Application: degradation (human and murine GzmB are distinct enzymes with different substrate preferences. Subtle differences in enzyme structure can radically affect substrate selection. Caspases are essential for apoptosis initiated by mouse GzmB) [Mus musculus]; degradation (human and murine GzmB are distinct enzymes with different substrate preferences. Subtle differences in enzyme structure can radically affect substrate selection. Caspases are not essential for apoptosis initiated by human GzmB) [Homo sapiens]
Names used: GzmB [Mus musculus, Homo sapiens]

Goping, I.S.; Sawchuk, T.; Underhill, D.A.; Bleackley, R.C. Identification of alpha-tubulin as a granzyme B substrate during CTL-mediated apoptosis (2006), J. Cell Sci., 119, 858-865.
Organisms: Homo sapiens
Substrates and products: alpha-tubulin + H2O -> truncated alpha-tubulin (alpha-tubulin derived from HeLa S100 extracts or Jurkat S100 extracts is cleaved by grB in a caspase-independent manner. Cleavage occurs at D438. Polymerized and soluble alpha-tubulin can be cleaved); pro-caspase-3 + H2O -> caspase-3 + ?
Inhibitors (-): EGTA (inhibits granular granzyme B-mediated killing)
Source tissue: YT-Indy cell line; natural killer cell
Application: role for granzyme B in the dismantling of the cytoskeleton. In the execution phase of apoptosis it may modify key structural proteins thus enabling the cell to be properly dismantled and eliminated by phagocytosis
Names used: GrB

Ammar, M.; Mokni, M.; Boubaker, S.; El Goaied, A.; Ben Osman, A.; Louzir, H. Involvement of granzyme B and granulysin in the cytotoxic response in lichen planus (2008), J. Cutan. Pathol., 35, 630-634.
Organisms: Homo sapiens
Source tissue: CD8+ T cell; skin (low levels of granzyme B mRNA within non-lesional skin, significant increase in granzyme B expression within lichen planus lesions. Positive correlation between levels of mRNA of granzyme B and granulysin within lesions of lichen planus)
Application: medicine (granzyme B plays a role in the cytotoxic response in lichen planus. It is a probable target for future immunomodulator therapy)

Packard, B.Z.; Telford, W.G.; Komoriya, A.; Henkart, P.A. Granzyme B activity in target cells detects attack by cytotoxic lymphocytes (2007), J. Immunol., 179, 3812-3820.
Organisms: Homo sapiens
Substrates and products: VGPDFGR + H2O -> VGPD + FGR
Activators (+): no GzB activity in CTL or NK92 effector cells, but activity rapidly becomes detectable throughout the target cytoplasm after effector-target engagement. Lack of GzB activity in Jurkat cells following intrinsic and extrinsic apoptotic stimuli
Source tissue: CD8+ T cell; no GzB activity in CTL or NK92 effector cells. Lack of GzB activity in Jurkat cells
Application: medicine (detection of target GzB activity followed by caspase 3 activation provides a unique readout of a potentially lethal injury delivered by cytotoxic lymphocytes)
Names used: GzB

Batinac, T.; Zamolo, G.; Coklo, M.; Hadzisejdic, I. Possible key role of granzyme B in keratoacanthoma regression (2006), Med. Hypotheses, 66, 1129-1132.
Organisms: Homo sapiens
Substrates and products: BID + H2O -> truncated BID + ?; pro-caspase-3 + H2O -> caspase-3 + ?; procaspase-8 + H2O -> caspase-8 + ?
Source tissue: cytotoxic T-lymphocyte cell line; skin
Application: medicine (key role of plasticity in the granzyme B mediated cell death pathway in the killing of changed tumor cells, resulting in keratoacanthoma regression through apoptosis or direct damage of tumor cells. Insufficient activation of cytotoxic T lymphocytes and decreased release or activity of granzyme B may be responsible for squamous cell-carcinoma progression and occasional aggressive behavior in keratoacanthomas. Targeted delivery of granzyme B to squamous cell, carcinoma cells may be a new agent that may have an additive or synergic effect with conventional therapeutic modalities, since there are still no known cellular resistance mechanisms capable of protecting cells against all granzyme B mediated pathways)

Strik, M.C.; de Koning, P.J.; Kleijmeer, M.J.; Bladergroen, B.A.; Wolbink, A.M.; Griffith, J.M.; Wouters, D.; Fukuoka, Y.; Schwartz, L.B.; Hack, C.E.; van Ham, S.M.; Kummer, J.A. Human mast cells produce and release the cytotoxic lymphocyte associated protease granzyme B upon activation (2007), Mol. Immunol., 44, 3462-3472.
Organisms: Homo sapiens
Substrates and products: acetyl-Ile-Glu-Thr-Asp-p-nitroanilide + H2O -> ?
Activators (+): A23187 (induces granzyme B expression in mast cell lines HMC-1 and LAD2 and cord blood-derived mast cells); compound 48/80 (induces granzyme B expression in mast cell line LAD2 and cord blood-derived mast cells); mature skin-derived mast cells only produce granzyme B upon IgE-dependent stimulation by FcepsilonRI; PMA (stimulates); SERPINB9; Substance P (induces granzyme B expression in mast cell line LAD2 and cord blood-derived mast cells)
Localisation: cytoplasm (active in cytoplasmic granules, mainly located in the dense core, partially colocalizes with tryptase in granules with both lysosomal and secretory features)
Source tissue: colon (between smooth muscle cells); mast cell (cord blood- and mature skin-derived mast cells. Majority of lesional mast cells express abundant GrB); unstimulted HMC-1 cells and LAD 2 cells show no Grb mRNA and protein, expression upon stimulation with non-physiological stimuli; skin (around skin appendages); tonsil (around small vessels)
Application: role for granzyme B as mediator in mast cell biology
Names used: cytotoxic lymphocyte-associated protease; cytotoxic lymphocyte-specific protein; GrB

Hou, Q.; Zhao, T.; Zhang, H.; Lu, H.; Zhang, Q.; Sun, L.; Fan, Z. Granzyme H induces apoptosis of target tumor cells characterized by DNA fragmentation and Bid-dependent mitochondrial damage (2008), Mol. Immunol., 45, 1044-1055.
Organisms: Homo sapiens
Substrates and products: BID + H2O -> truncated BID + ? (cleaved in a dose-dependent fashion); inhibitor of caspase-activated DNase + H2O -> caspase-activated DNase (cleaved in a dose-dependent fashion); pro-caspase 3 + H2O -> p17 + ?; succinyl-Phe-Leu-Phe-p-nitroanilide + H2O -> ?
Variants: S182A (inactive)
Molecular weight: 45000 Da (recombinant GzmH)
Cloning: active GzmH and mutant S182A with a C-terminal 6 x His-tag coding sequence subcloned into vector pPICZalpha and expressed in Pichia pastoris. Jurkat or HeLa cells loaded with GzmH
Purification: active GzmH and mutant S182A purified by Ni-affinity chromatography
Application: medicine (can induce rapid apoptosis of target cells, which is dependent on caspase activation and mitochondrial damage. GzmH-induced death is characterized by phosphatidylserine externalization, nuclear condensation, DNA fragmentation, caspase activation and cytochrome c release. GzmH may play an essential role in caspase-dependent pathogen clearance in the innate immunity that may complement the proapoptotic function of GzmB in human natural killer cells)
Names used: Granzyme H; GzmH

Morissette, M.C.; Parent, J.; Milot, J. Perforin, granzyme B, and FasL expression by peripheral blood T lymphocytes in emphysema (2007), Respir. Res., 8, 62.
Organisms: Homo sapiens
Source tissue: blood; CD8+ T cell
Application: medicine (expression of granzyme B by peripheral CD8+ T lymphocytes does not vary between emphysematous smokers, smokers and non-smokers with normal lung function)

Sutton, V.R.; Estella, E.; Li, C.; Chen, M.; Thomas, H.E.; Kay, T.W.; Trapani, J.A. A critical role for granzyme B, in addition to perforin and TNFalpha, in alloreactive CTL-induced mouse pancreatic beta cell death (2006), Transplantation, 81, 146-154.
Organisms: Mus musculus
Protein: NOD/Lt, NOD/lpr, NOD.TNFR-/- and C57BL/mice, or strain 129(H-2b) backcrossed onto BL/6 for a minimum of 10 generations
Inhibitors (-): to protect beta cells from allogeneic CTL attack, one needs to inhibit the perforin/granzyme and probably also the TNFalpha pathway. Granzyme B-dependent death of NIT-1 cells is not inhibited by Bcl-2 overexpression
Source tissue: cytotoxic T-lymphocyte cell line
Variants: granzyme B deficient mice lack expression of linked granzyme-loci, due to accidental effects of the thymidine kinase enhancer integrated into the granzyme locus on mouse Chromosome 14
Application: cytotoxic granule-mediated death of both primary and transformed beta cells requires granzyme B. Early cell death is completely dependent on granzyme B. Death induced by granzyme B is dependent on cosecretion with perforin

Waterhouse, N.J.; Trapani, J.A. H is for helper: granzyme H helps granzyme B kill adenovirus-infected cells (2007), Trends Immunol., 28, 373-375.
Organisms: Homo sapiens, Mus musculus
Substrates and products: DNA binding protein + H2O -> ? (granzyme B and granzyme H (cleavage at Met118 and Phe121)) [Homo sapiens]; L4-100k assembly protein + H2O -> ? (granzyme H) [Homo sapiens]; granzyme H does not cleave BID or inhibitor of caspase-activated death, does not activate caspases [Homo sapiens]; pro-caspase-3 + H2O -> ? (granzyme B) [Homo sapiens]
Activators (+): natural killer cells stimulated in vitro with interleukin-2 express progressively greater amounts of perforin and granzyme B [Homo sapiens]
Inhibitors (-): L4-100k assembly protein (acts as a sink that binds to and inhibits granzyme B, preventing target cell death) [Homo sapiens]; natural killer cells stimulated in vitro with interleukin-2 reduce their granzyme H levels over 3-4 days [Homo sapiens]
Source tissue: cytotoxic T-lymphocyte cell line [Homo sapiens]; natural killer cell (express high levels of granzyme H but relatively low levels of granzyme B) [Homo sapiens]
Variants: mice deficient in granzyme B are up to 100000fold more sensitive to the natural mouse proxivirus pathogen ectromelia than are wild-type mice [Mus musculus]
Purification: granzyme H [Homo sapiens]
Application: medicine (granzyme H participates in the anti-adenovirus response by both inhibiting virus replication directly and simultaneously re-sensitizing infected cell to granzyme B-induced cell death) [Homo sapiens]
Names used: Granzyme H [Homo sapiens]

Piuko, K.; Bravo, I.G.; Mueller, M. Identification and characterization of equine granzyme B (2007), Vet. Immunol. Immunopathol., 118, 239-251.
Organisms: Equus caballus, Homo sapiens
Protein: grB (Q2A6L4) [Equus caballus]
Substrates and products: Ac-IEPD-p-nitroanilide + H2O -> Ac-IEPD + p-nitroaniline [Homo sapiens, Equus caballus]; acetyl-IEPD-p-nitroanilide + H2O -> ? [Homo sapiens, Equus caballus]
Activators (+): ionomycin (stimulates) [Equus caballus]; PMA (stimulates) [Equus caballus]
Inhibitors (-): Ac-IETD-CHO (reduces activity about 6fold) [Equus caballus]; IETD-CHO (reduces activity about 6fold) [Equus caballus]
KM: 0.1512 mM for Ac-IEPD-p-nitroanilide [Equus caballus]; 0.447 mM for Ac-IEPD-p-nitroanilide [Homo sapiens]
Source tissue: peripheral blood mononuclear cell [Equus caballus]
Variants: D108A (complete loss of enzyme activity) [Equus caballus]; H64A (complete loss of enzyme activity) [Equus caballus]; deletion of the activation di-peptide leads to a strong increase in enzyme activity [Equus caballus]; S203A (complete loss of enzyme activity) [Equus caballus]
Molecular weight: 35000 Da (Western blot analysis) [Equus caballus]
Cloning: 293TT cells transiently transfected with plasmids encoding either for wild-type or mutant GrzmB. cDNA subcloned into the mammalian expression vector pcDNA3.1(+) or into the insect cell expression vector pVL1392. Expressed in H5 and Sf9 insect cells. Mutagenesis PCR-products transformed into Escherichia coli TOP 10 [Equus caballus]; cDNA subcloned from pPIC-9-GrzmB yeast-expression vector into pcDNA3.1(+) [Homo sapiens]
Application: Equine granzyme B shows close proximity to putative equine mast cell protease and to granzyme B from mouse, rat, and human. Equine granzyme B may be useful in the development of immunological assays for the activity of equine lymphocytes [Equus caballus]
Names used: GrzmB [Homo sapiens, Equus caballus]

Freishtat, R.J.; Natale, J.; Benton, A.S.; Cohen, J.; Sharron, M.; Wiles, A.A.; Ngor, W.M.; Mojgani, B.; Bradbury, M.; Degnan, A.; Sachdeva, R.; Debiase, L.M.; Ghimbovschi, S.; Chow, M.; Bunag, C.; Kristosturyan, E.; Hoffman, E.P. Sepsis alters the megakaryocyte-platelet transcriptional axis resulting in granzyme B-mediated lymphotoxicity (2009), Am. J. Respir. Crit. Care Med., 179, 467-473.
Organisms: Homo sapiens, Mus musculus
Substrates and products: platelets from septic granzyme B null (-/-) mice show no lymphotoxicity [Mus musculus]
Activators (+): sepsis induces platelet granzyme B expression. In septic mice, granzyme B expression significantly increases by 24 h in megakaryocytes and platelets [Mus musculus]
Source tissue: blood platelet (granzyme B mRNA expression is increased 2.9fold in a severe septic human subject) [Homo sapiens]; blood platelet (septic megakaryocytes produce platelets with acutely altered mRNA profiles, and these platelets mediate lymphotoxicity via granzyme B) [Mus musculus]; megakaryocyte (septic megakaryocytes produce platelets with acutely altered mRNA profiles, and these platelets mediate lymphotoxicity via granzyme B) [Mus musculus]
Application: medicine (platelets are lymphotoxic effectors in sepsis via granzyme B) [Mus musculus]
Names used: cytotoxic serine protease granzyme B [Mus musculus, Homo sapiens]

Besenicar, M.P.; Metkar, S.; Wang, B.; Froelich, C.J.; Anderluh, G. Granzyme B translocates across the lipid membrane only in the presence of lytic agents (2008), Biochem. Biophys. Res. Commun., 371, 391-394.
Organisms: Homo sapiens
Substrates and products: granzyme B does not bind membrane phospholipids nor has intrinsic membranolytic properties; PEG-P + H2O -> ? (virtually all soluble PEG-P is cleaved in 3 min, suggesting PEG-P is a sensitive indicator of granzyme B activity. The granzyme can not access PEG-P when encapsulated in 1,2-dioleoyl-sn-glycero-3-phosphocholine large unilamellar vesicles)
Metals and ions: Ca2+
Activators (+): in the presence of perforin, modest cleavage of the encapsulated PEG-P at large unilamellar vesicles/perforin molar ratio of 1000 at acidic and neutral pH. Granzyme B requires a translocation agent to enter the target cell. Granzyme B readily accesses PEG-P only when a membrane disrupting agent, e.g. TX-100, streptolysin O or perforin, is present
Names used: GrB